# References for The Synthetic Channel-forming (LSSLLSL)3-CONH2 Peptide (LS21) Family (TC 1.D.113)

Lear, J.D., Z.R. Wasserman, and W.F. DeGrado. (1988). Synthetic amphiphilic peptide models for protein ion channels. Science 240: 1177-1181.
Sudheendra, U.S. and B. Bechinger. (2005). Topological equilibria of ion channel peptides in oriented lipid bilayers revealed by 15N solid-state NMR spectroscopy. Biochemistry 44: 12120-12127.